# TRIB3 (tribbles pseudokinase 3)

Organism: Homo sapiens
Source: CollecTRI2
Regulator class: transcription cofactor
Content: signed links from curated resources and from text mining of abstracts (ExTRI2); counts in brackets are statements of an increase or a decrease

Activated targets (54):
- CASP12 (caspase 12 (gene/pseudogene)): ExTRI2; PMID 25860695
- ELK1 (ETS transcription factor ELK1): ExTRI2; PMID 9218464
- PRL (prolactin): ExTRI2 (2 up, 0 down); PMID 2535842
- MTOR (mechanistic target of rapamycin kinase): ExTRI2 (2 up, 0 down); PMID 33896816, 33717256
- NOS2 (nitric oxide synthase 2): ExTRI2; PMID 37172723
- MAPK14 (mitogen-activated protein kinase 14): ExTRI2; PMID 32498644
- COP1 (COP1 E3 ubiquitin ligase): ExTRI2; PMID 31125554
- EDN1 (endothelin 1): ExTRI2 (2 up, 0 down); PMID 28323857, 33192545
- HIF1A (hypoxia inducible factor 1 subunit alpha): ExTRI2; PMID 33380827
- FN1 (fibronectin 1): ExTRI2; PMID 25112920
- SNAI1 (snail family transcriptional repressor 1): ExTRI2; PMID 21896644
- MAP3K11 (mitogen-activated protein kinase kinase kinase 11): ExTRI2 (2 up, 0 down); PMID 25204656
- CASP3 (caspase 3): ExTRI2 (2 up, 0 down); PMID 25108431, 31191318
- VEGFA (vascular endothelial growth factor A): ExTRI2 (3 up, 0 down); PMID 36245025, 27573078, 33975909
- CX3CL1 (C-X3-C motif chemokine ligand 1): ExTRI2 (2 up, 0 down); PMID 12642397, 12631113
- MAPK1 (mitogen-activated protein kinase 1): ExTRI2 (2 up, 0 down); PMID 31256425, 23319603, 32874132
- G6PD (glucose-6-phosphate dehydrogenase): ExTRI2; PMID 28257891
- SMAD3 (SMAD family member 3): ExTRI2, TRRUST; PMID 21896644
- ALDH1A1 (aldehyde dehydrogenase 1 family member A1): ExTRI2; PMID 31995275
- MAPK8 (mitogen-activated protein kinase 8): ExTRI2 (2 up, 0 down); PMID 31256425, 25204656
- ATF2 (activating transcription factor 2): ExTRI2; PMID 9218464
- NOX4 (NADPH oxidase 4): ExTRI2 (2 up, 0 down); PMID 28534945
- TWIST1 (twist family bHLH transcription factor 1): ExTRI2 (2 up, 0 down); PMID 31235507, 21896644
- PLA2G1B (phospholipase A2 group IB): ExTRI2; PMID 2542410
- CTNNB1 (catenin beta 1): ExTRI2 (2 up, 1 down); PMID 33334065, 19782693, 30720074, 34881468
- FABP4 (fatty acid binding protein 4): ExTRI2; PMID 17646392
- MYC (MYC proto-oncogene, bHLH transcription factor): ExTRI2 (2 up, 0 down); PMID 33298911
- MAP2K7 (mitogen-activated protein kinase kinase 7): ExTRI2; PMID 32874132
- BBC3 (BCL2 binding component 3): ExTRI2; PMID 22773666
- EGFR (epidermal growth factor receptor): ExTRI2 (2 up, 0 down); PMID 10976912, 32694521
- RAB2A (RAB2A, member RAS oncogene family): ExTRI2; PMID 12871960
- FOXO1 (forkhead box O1): ExTRI2; PMID 35473511
- GFAP (glial fibrillary acidic protein): ExTRI2; PMID 33975909
- PYGL (glycogen phosphorylase L): ExTRI2; PMID 6281612
- PTGS2 (prostaglandin-endoperoxide synthase 2): ExTRI2; PMID 20096755
- MAP1LC3A (microtubule associated protein 1 light chain 3 alpha): ExTRI2; PMID 32096609
- SERPINE1 (serpin family E member 1): ExTRI2; PMID 12118065
- EGR1 (early growth response 1): ExTRI2; PMID 11384841
- HSPA5 (heat shock protein family A (Hsp70) member 5): ExTRI2; PMID 31191318
- IGFBP2 (insulin like growth factor binding protein 2): ExTRI2 (3 up, 0 down); PMID 26094770
- TRIM63 (tripartite motif containing 63): ExTRI2; PMID 28962861
- TGFB1 (transforming growth factor beta 1): ExTRI2; PMID 25133193
- WNT5A (Wnt family member 5A): ExTRI2 (2 up, 0 down); PMID 25601649
- DUSP1 (dual specificity phosphatase 1): ExTRI2; PMID 9218135
- EPO (erythropoietin): ExTRI2; PMID 163577
- TH (tyrosine hydroxylase): ExTRI2
- SLC13A2 (solute carrier family 13 member 2): ExTRI2; PMID 16173126
- NUP62 (nucleoporin 62): ExTRI2; PMID 32096609
- JAG1 (jagged canonical Notch ligand 1): ExTRI2; PMID 27593927
- SOX2 (SRY-box transcription factor 2): ExTRI2; PMID 35473511
- MIR208A (microRNA 208a): ExTRI2 (2 up, 0 down); PMID 33856595
- TNC (tenascin C): ExTRI2; PMID 28447748
- FBXO32 (F-box protein 32): ExTRI2 (2 up, 0 down); PMID 32096609, 28962861
- NOTCH1 (notch receptor 1): ExTRI2 (2 up, 0 down); PMID 23632994, 30678233

Repressed targets (55):
- PRKAA2 (protein kinase AMP-activated catalytic subunit alpha 2): ExTRI2 (0 up, 3 down); PMID 28476619
- IRS1 (insulin receptor substrate 1): ExTRI2 (0 up, 2 down); PMID 28476619, 26801556
- ERBB2 (erb-b2 receptor tyrosine kinase 2): ExTRI2; PMID 34771470
- PTK2B (protein tyrosine kinase 2 beta): ExTRI2; PMID 19291425
- CEBPB (CCAAT enhancer binding protein beta): ExTRI2; PMID 17646392
- CDC25A (cell division cycle 25A): ExTRI2 (1 up, 2 down); PMID 20606298
- IL4 (interleukin 4): ExTRI2; PMID 23000510
- PPARG (peroxisome proliferator activated receptor gamma): ExTRI2 (2 up, 10 down); PMID 18187772, 36142452, 17646392, 23640460, 32071456, 28790361, 32929351, 33192545
- TIMP3 (TIMP metallopeptidase inhibitor 3): ExTRI2 (0 up, 2 down); PMID 33856595
- IL6 (interleukin 6): ExTRI2 (1 up, 2 down); PMID 37717559, 24676635, 23000510
- CDH1 (cadherin 1): ExTRI2; PMID 21896644
- CTSD (cathepsin D): ExTRI2; PMID 11171063
- SNAI2 (snail family transcriptional repressor 2): ExTRI2; PMID 37139431
- GSK3B (glycogen synthase kinase 3 beta): ExTRI2 (1 up, 2 down); PMID 17622585, 34503515
- MAFA (MAF bZIP transcription factor A): ExTRI2; PMID 21076579
- MMP9 (matrix metallopeptidase 9): ExTRI2 (0 up, 2 down); PMID 30988628
- ATF4 (activating transcription factor 4): ExTRI2, TRRUST (0 up, 6 down); PMID 15781252, 17707795, 34066165, 36555349
- CXCL10 (C-X-C motif chemokine ligand 10): ExTRI2; PMID 34985967
- CD36 (CD36 molecule (CD36 blood group)): ExTRI2; PMID 32071456
- FSHR (follicle stimulating hormone receptor): ExTRI2 (0 up, 4 down); PMID 34503515
- INS (insulin): ExTRI2 (0 up, 5 down); PMID 21076579
- STAT1 (signal transducer and activator of transcription 1): ExTRI2; PMID 34985967
- IL1B (interleukin 1 beta): ExTRI2; PMID 26584255
- APOBEC3A (apolipoprotein B mRNA editing enzyme catalytic subunit 3A): ExTRI2; PMID 22977230
- PPARA (peroxisome proliferator activated receptor alpha): ExTRI2 (0 up, 2 down); PMID 32621919, 24740654
- GRB2 (growth factor receptor bound protein 2): ExTRI2 (1 up, 1 down); PMID 35465829
- SLC2A4 (solute carrier family 2 member 4): ExTRI2; PMID 28476619
- TNF (tumor necrosis factor): ExTRI2 (1 up, 2 down); PMID 29467272, 26584255, 23000510
- RUNX2 (RUNX family transcription factor 2): ExTRI2; PMID 19782693
- SIRT1 (sirtuin 1): ExTRI2; PMID 31125554
- RBFOX3 (RNA binding fox-1 homolog 3): ExTRI2 (1 up, 1 down); PMID 28965654
- NOS3 (nitric oxide synthase 3): ExTRI2; PMID 33192545
- SREBF1 (sterol regulatory element binding transcription factor 1): ExTRI2; PMID 27452504
- AKT1 (AKT serine/threonine kinase 1): ExTRI2 (6 up, 41 down); PMID 16452480, 23558942, 19291425, 21821462, 28962861, 12791994, 19180501, 30988628 and 31 more
- UCP3 (uncoupling protein 3): ExTRI2; PMID 28117339
- DDIT3 (DNA damage inducible transcript 3): ExTRI2 (2 up, 3 down); PMID 25831014, 19566842, 17369260, 17872950, 31191318
- AGTR1 (angiotensin II receptor type 1): ExTRI2; PMID 11230331
- PDX1 (pancreatic and duodenal homeobox 1): ExTRI2; PMID 21076579
- TRIB3 (tribbles pseudokinase 3): GOA
- ADIPOQ (adiponectin, C1Q and collagen domain containing): ExTRI2; PMID 34718616, 21586562
- FGF21 (fibroblast growth factor 21): ExTRI2 (0 up, 4 down); PMID 29378327
- MYH7 (myosin heavy chain 7): ExTRI2; PMID 24740654
- CCNB1 (cyclin B1): ExTRI2 (0 up, 2 down); PMID 19748123
- ASNS (asparagine synthetase (glutamine-hydrolyzing)): ExTRI2; PMID 17369260
- CHAC1 (ChaC glutathione specific gamma-glutamylcyclotransferase 1): ExTRI2 (0 up, 4 down); PMID 27526673
- RPS6KB1 (ribosomal protein S6 kinase B1): ExTRI2 (0 up, 3 down); PMID 16887816
- LPL (lipoprotein lipase): ExTRI2; PMID 6173039, 32071456
- AKT2 (AKT serine/threonine kinase 2): ExTRI2 (2 up, 2 down); PMID 30071535, 29079702, 31843954, 19139803
- CFTR (CF transmembrane conductance regulator): ExTRI2; PMID 16051699
- MMP2 (matrix metallopeptidase 2): ExTRI2 (0 up, 2 down); PMID 30988628
- CCL2 (C-C motif chemokine ligand 2): ExTRI2 (0 up, 5 down); PMID 25447894, 20660016, 20739396
- CEBPA (CCAAT enhancer binding protein alpha): ExTRI2 (1 up, 1 down); PMID 17646392, 32071456
- TRAF6 (TNF receptor associated factor 6): ExTRI2; PMID 35668944
- UCP1 (uncoupling protein 1): ExTRI2; PMID 33592376
- INSR (insulin receptor): ExTRI2; PMID 2156858

Targets with no sign in the literature, given a positive sign by the database's default rules (11):
- LEP (leptin): ExTRI2; PMID 34718616
- TRPM3 (transient receptor potential cation channel subfamily M member 3): ExTRI2; PMID 34884938
- PLCG1 (phospholipase C gamma 1): ExTRI2; PMID 1712104
- UHMK1 (U2AF homology motif kinase 1): ExTRI2; PMID 16410186
- TSHR (thyroid stimulating hormone receptor): ExTRI2; PMID 17317846
- SYT17 (synaptotagmin 17): ExTRI2; PMID 28294531
- TAT (tyrosine aminotransferase): ExTRI2; PMID 6131900
- PCK1 (phosphoenolpyruvate carboxykinase 1): ExTRI2; PMID 8929814
- SLC5A5 (solute carrier family 5 member 5): ExTRI2; PMID 18997042
- EPHA5 (EPH receptor A5): ExTRI2; PMID 26109526
- MEF2A (myocyte enhancer factor 2A): ExTRI2; PMID 28263745
